Nuclear respiratory factor 1 (gene NRF1, UniProt Q16656, HMDBP08663, locus 7q32); also called Alpha palindromic-binding protein, Alpha-pal, NRF-1

Organism: Homo sapiens
Location: Nucleus
General function: Involved in DNA binding
Specific function: Transcription factor that activates the expression of the EIF2S1 (EIF2-alpha) gene. Links the transcriptional modulation of key metabolic genes to cellular growth and development. Implicated in the control of nuclear genes required for respiration, heme biosynthesis, and mitochondrial DNA transcription and replication
Domains: Nrf1_activ_bdg (PF10492), Nrf1_DNA-bind (PF10491)

Associated metabolites:
Heme; Adenosine monophosphate; Pyrophosphate; Adenosine triphosphate; Phosphate

References:
PMID 16908542, PMID 8253388, PMID 8034649, PMID 7629110, PMID 8541844, PMID 9228045, PMID 11340167